MIR4258 (Homo sapiens): relations recorded in Comparative Toxicogenomics Database

MIR4258 is affected by paracetamol [PMID 25092309].